Biosynthesis/ acquisition of glutamate/ glutamine/ ammonium assimilation

Organism: Bacillus subtilis 168
Source: SubtiWiki functional category

Parent categories: Metabolism > Amino acid/ nitrogen metabolism > Biosynthesis/ acquisition of amino acids

Genes and their functions:
- aimA (BSU_02120): low affinity uptake of serine, glutamate, asparagine, glycine, alanine, and beta-alanine
   product: amino acid importer A
   reaction: uptake of serine [PMID 32743959], glutamate [PMID 33481774], asparagine [PMID 38193659], glycine [PMID 38470260], diaminopropionate [PMID 38470260], alanine [PMID 38470260], and beta-alanine [PMID 38470260] (symport with H+)
   kinetics: KS for glutamate:; - 3.2 mM (at external KCl concentration of 0.1 mM) [PMID 33481774]; - 2.3 mM (at external KCl concentration of 5 mM) [PMID 33481774]
   localization: membrane [PMID 18763711]
- alsT (BSU_18120): uptake of glutamine
   product: putative glutamine transporter
   localization: cell membrane (according to Swiss-Prot), membrane [PMID 18763711]
- glnA (BSU_17460): glutamine biosynthesis, control of tnrA and glnR activity
   product: glutamine synthetase, trigger enzyme
   EC: 6.3.1.2
   reaction: ATP + L-glutamate + NH4+ => ADP + H+ + L-glutamine + phosphate (according to UniProt)
   cofactors: Mg2+
   effectors: feedback inhibition by glutamine, glutamine binds the entrance site for glutamate; activity is inhibited upon interaction with tnrA [PMID 23535029]
   kinetics: K(M) for: Glu: 27 mM, ATP: 2.4 mM, ammonium: 0.18 mM; v(max): 3.7 mol/min/mg
   modification: phosphorylated on ser/ thr/ tyr [PMID 16493705]; in vitro phosphorylated by prkC on Thr-26, Thr-147, Ser-207, and Thr-286 [PMID 20389117]
   localization: cytoplasm (according to Swiss-Prot)
- glnH (BSU_27440): glutamine uptake
   product: glutamine ABC transporter (binding protein)
   localization: attached to the membrane via glnM-glnP [PMID 10092453]
- glnK (BSU_02440): regulation of the glsA-glnT operon
   product: two-component sensor kinase
   reaction: autophosphorylation, phosphorylation of glnL; ATP + protein L-histidine => ADP + protein N-phospho-L-histidine (according to UniProt)
   modification: autophosphorylation on a His residue
   localization: cell membrane (according to UniProt)
- glnL (BSU_02450): regulation of the glsA-glnT operon
   product: two-component response regulator
   effectors: phosphorylation likely affects DNA-binding activity
   modification: phosphorylated by glnK on an Asp residue
   localization: cytoplasm (according to Swiss-Prot)
- glnM (BSU_27450): glutamine uptake
   product: glutamine ABC transporter (membrane protein)
   localization: cell membrane [PMID 10092453]
- glnP (BSU_27460): glutamine uptake
   product: glutamine ABC transporter (membrane protein)
   localization: cell membrane [PMID 10092453]
- glnQ (BSU_27430): glutamine uptake
   product: glutamine ABC transporter (ATP-binding protein)
   localization: attached to the membrane via glnM-glnP [PMID 10092453]
- glnR (BSU_17450): regulation of glutamine synthesis
   product: transcription repressor (MerR family)
   cofactors: feedback-inhibited glnA [PMID 18195355]
   effectors: activity is enhanced upon interaction of the C-terminal domain with glnA [PMID 18331450]
- glnT (BSU_02420): glutamine uptake
   product: glutamine transporter (proton symport)
   localization: cell membrane (according to UniProt)
- gltA (BSU_18450): glutamate biosynthesis and control of glutamate degradation
   product: glutamate synthase (large subunit)
   EC: 1.4.1.13
   reaction: 2 L-glutamate + NADP+ => 2-oxoglutarate + H+ + L-glutamine + NADPH (according to UniProt); binding to gudB to inhibit glutamate degradation in the absence of glutamate [PMID 34931064]
   cofactors: one 3Fe-4S cluster [PMID 29292548]; FMN [PMID 34931064]
   modification: phosphorylated on Arg-904 AND/OR Arg-914 [PMID 22517742]
   localization: membrane associated [PMID 18763711], cytoplasm (according to UniProt)
- gltB (BSU_18440): glutamate biosynthesis
   product: glutamate synthase (small subunit)
   EC: 1.4.1.13
   reaction: 2 L-glutamate + NADP+ => 2-oxoglutarate + H+ + L-glutamine + NADPH (according to UniProt)
   cofactors: two 4Fe-4S clusters reference
   localization: cytoplasm (according to Swiss-Prot)
- gltC (BSU_18460): regulation of the glutamate synthase operon (gltA-gltB)
   product: transcriptional regulator (LysR family)
   reaction: transcription activation of the gltA-gltB operon [PMID 2548995]
   effectors: 2-oxoglutarate stimulates transcription activation, glutamate inhibits transcription activation [PMID 17134717]
- gltT (BSU_10220): glutamate and aspartate uptake
   product: major Na+-coupled glutamate/ aspartate symport protein
   reaction: uptake of glutamate and aspartate; uptake of glyphosate and glufosinate [PMID 30666812]
   effectors: aspartate uptake is competitively inhibited by glutamate [PMID 29995990]
   kinetics: Km values: 37 +/- 5 µM for glutamate, 41 +/- 9 µM for aspartate [PMID 25344233]; KS for glutamate:; - 300 nM (at external KCl concentration of 0.1 mM) [PMID 33481774]; - 60 nM (at external KCl concentration of 5 mM) [PMID 33481774]
   localization: cell membrane [PMID 18763711]
- nrgA (BSU_36510): ammonium uptake
   product: ammonium transporter
   localization: cell membrane (according to UniProt),  membrane
- nrgB (BSU_36520): regulation of ammonium uptake
   product: nitrogen-regulated PII protein
   localization: cell membrane, via nrgA [PMID 14600241]
- tnrA (BSU_13310): regulation of nitrogen assimilation
   product: transcription activator/ repressor (MerR family)
   effectors: feedback-inhibited glnA prevents tnrA from DNA binding
   localization: membrane-associated via nrgA-nrgB under conditions of poor nitrogen supply [PMID 21435182]
